# KCNE3
Organism: Homo sapiens
Identifier: Q9Y6H6
Protein name: Potassium voltage-gated channel subfamily E member 3

Regulation collected from pathway and interaction resources:
- PRKCA (Protein kinase C alpha type) acts on KCNE3 [PhosphoSite, iPTMnet; PMID 16449802, 21911611]
- PRKCD (Protein kinase C delta type) activates KCNE3 [SIGNOR; PMID 21911611]
- Phosphorylation at Ser82 by PRKCD [SIGNOR; PMID 21911611]; PRKCA [PhosphoSite]

Intercellular roles and location: intracellular, ion channel, plasma membrane, plasma membrane transmembrane, transmembrane, transmembrane predicted, transporter